Organism: Vibrio vulnificus (strain YJ016)

Sub-pathway: spermidine from putrescine
Step 1 of 1: Polyamine aminopropyltransferase, gene speE (VVA0446), UniProt Q7MF74, EC 2.5.1.16
  S-adenosyl 3-(methylsulfanyl)propylamine + putrescine = S-methyl-5'-thioadenosine + spermidine + H(+) [RHEA:12721]
  Location: Cytoplasm
  Evidence for the pathway: by sequence model

Pathway: spermidine biosynthesis (amine and polyamine biosynthesis) in Vibrio vulnificus (strain YJ016).
